DOT1L: pathway-derived functional interactions
Reactome functional interaction network. Organism: Homo sapiens.

- DOT1L is acted on by [expression control] FOS, GTF2B.